Compound: Cadaverine
KEGG compound C01672
Also called: 1,5-Pentanediamine; 1,5-Diaminopentane; Pentamethylenediamine

Properties
  Formula: C5H14N2
  Exact mass: 102.1157
  Mol weight: 102.18

Reactions
  L-Lysine <=> Cadaverine + CO2 (R00462, EC 4.1.1.18)
  Cadaverine <=> Piperideine (R03666)
  Cadaverine + H2O + Oxygen <=> 5-Aminopentanal + Ammonia + Hydrogen peroxide (R06740, EC 1.4.3.21)
  S-Adenosylmethioninamine + Cadaverine <=> 5'-Methylthioadenosine + Aminopropylcadaverine (R08359, EC 2.5.1.16)
  Cadaverine <=> Lupinine (R08418)
  Cadaverine <=> (-)-Sparteine (R08419)
  Cadaverine <=> Lupanine (R08421)
  3 Cadaverine + 4 Pyruvate <=> 17-Oxosparteine + 4 L-Alanine + 3 H2O (R09048)
  Cadaverine + 2-Oxoglutarate <=> 5-Aminopentanal + L-Glutamate (R12214, EC 2.6.1.82)
  D-Lysine <=> Cadaverine + CO2 (R12305, EC 4.1.1.116)

Pathways
  Lysine degradation (map00310)
  D-Amino acid metabolism (map00470)
  Glutathione metabolism (map00480)
  Tropane, piperidine and pyridine alkaloid biosynthesis (map00960)
  Biosynthesis of various siderophores (map00975)
  Biosynthesis of plant secondary metabolites (map01060)
  Biosynthesis of alkaloids derived from ornithine, lysine and nicotinic acid (map01064)
  Metabolic pathways (map01100)
  Biosynthesis of secondary metabolites (map01110)
  Microbial metabolism in diverse environments (map01120)
  Protein digestion and absorption (map04974)

Modules
  Lysine degradation, bacteria, L-lysine => succinate (M00956)

Cross-references
  CAS: 462-94-2
  PubChem: 4816
  KNApSAcK: C00001403
  PDB-CCD: LB9[PDBj] N2P[PDBj]
  NIKKAJI: J5.771A
